Fatty acid metabolism in Pan paniscus (Pygmy chimpanzee) (Bonobo)

Class: Lipid metabolism

Member: Cytochrome P450 2D6, gene CYP2D6, UniProt Q2XNC9, EC 1.14.14.-
  (5Z,8Z,11Z,14Z)-eicosatetraenoate + reduced [NADPH--hemoprotein reductase] + O2 => (8R,9S)-epoxy-(5Z,11Z,14Z)-eicosatrienoate + oxidized [NADPH--hemoprotein reductase] + H2O + H(+) [RHEA:49884]
  (5Z,8Z,11Z,14Z)-eicosatetraenoate + reduced [NADPH--hemoprotein reductase] + O2 => (11R,12S)-epoxy-(5Z,8Z,14Z)-eicosatrienoate + oxidized [NADPH--hemoprotein reductase] + H2O + H(+) [RHEA:49880]
  (5Z,8Z,11Z,14Z)-eicosatetraenoate + reduced [NADPH--hemoprotein reductase] + O2 => (14S,15R)-epoxy-(5Z,8Z,11Z)-eicosatrienoate + oxidized [NADPH--hemoprotein reductase] + H2O + H(+) [RHEA:49856]
  N-(5Z,8Z,11Z,14Z-eicosatetraenoyl)-ethanolamine + reduced [NADPH--hemoprotein reductase] + O2 => N-(8,9-epoxy-5Z,11Z,14Z-eicosatrienoyl)-ethanolamine + oxidized [NADPH--hemoprotein reductase] + H2O + H(+) [RHEA:53140]
  N-(5Z,8Z,11Z,14Z-eicosatetraenoyl)-ethanolamine + reduced [NADPH--hemoprotein reductase] + O2 => N-(11,12-epoxy-5Z,8Z,14Z-eicosatrienoyl)-ethanolamine + oxidized [NADPH--hemoprotein reductase] + H2O + H(+) [RHEA:53144]
  N-(5Z,8Z,11Z,14Z-eicosatetraenoyl)-ethanolamine + reduced [NADPH--hemoprotein reductase] + O2 => N-(14,15-epoxy-5Z,8Z,11Z-eicosatrienoyl)-ethanolamine + oxidized [NADPH--hemoprotein reductase] + H2O + H(+) [RHEA:53148]
  N-(5Z,8Z,11Z,14Z-eicosatetraenoyl)-ethanolamine + reduced [NADPH--hemoprotein reductase] + O2 => N-(20-hydroxy-5Z,8Z,11Z,14Z-eicosatetraenoyl)-ethanolamine + oxidized [NADPH--hemoprotein reductase] + H2O + H(+) [RHEA:53152]
  (5Z,8Z,11Z,14Z,17Z)-eicosapentaenoate + reduced [NADPH--hemoprotein reductase] + O2 => (17S,18R)-epoxy-(5Z,8Z,11Z,14Z)-eicosatetraenoate + oxidized [NADPH--hemoprotein reductase] + H2O + H(+) [RHEA:39783]
  (4Z,7Z,10Z,13Z,16Z,19Z)-docosahexaenoate + reduced [NADPH--hemoprotein reductase] + O2 => (19R,20S)-epoxy-(4Z,7Z,10Z,13Z,16Z)-docosapentaenoate + oxidized [NADPH--hemoprotein reductase] + H2O + H(+) [RHEA:52120]
  (4Z,7Z,10Z,13Z,16Z,19Z)-docosahexaenoate + reduced [NADPH--hemoprotein reductase] + O2 => (19S,20R)-epoxy-(4Z,7Z,10Z,13Z,16Z)-docosapentaenoate + oxidized [NADPH--hemoprotein reductase] + H2O + H(+) [RHEA:52124]
  cholesterol + reduced [NADPH--hemoprotein reductase] + O2 => 25-hydroxycholesterol + oxidized [NADPH--hemoprotein reductase] + H2O + H(+) [RHEA:50256]
  all-trans-retinol + reduced [NADPH--hemoprotein reductase] + O2 => all-trans-retinal + oxidized [NADPH--hemoprotein reductase] + 2 H2O + H(+) [RHEA:42092]
  Cofactors: heme
  Location: Endoplasmic reticulum membrane; Peripheral membrane protein. Microsome membrane; Peripheral membrane protein
  Function: A cytochrome P450 monooxygenase involved in the metabolism of fatty acids, steroids and retinoids. Mechanistically, uses molecular oxygen inserting one oxygen atom into a substrate, and reducing the second into a water molecule, with two electrons provided by NADPH via cytochrome P450 reductase (NADPH--hemoprotein reductase). Catalyzes the epoxidation of double bonds of polyunsaturated fatty acids (PUFA). Metabolizes endocannabinoid arachidonoylethanolamide (anandamide) to 20-hydroxyeicosatetraenoic acid ethanolamide (20-HETE-EA) and 8,9-, 11,12-, and 14,15-epoxyeicosatrienoic acid ethanolamides (EpETrE-EAs), potentially modulating endocannabinoid system signaling. Catalyzes the hydroxylation of carbon-hydrogen bonds. Metabolizes cholesterol toward 25-hydroxycholesterol, a physiological regulator of cellular cholesterol homeostasis. Catalyzes the oxidative transformations of all-trans retinol to all-trans retinal, a precursor for the active form all-trans-retinoic acid. Also involved in the oxidative metabolism of drugs such as antiarrhythmics, adrenoceptor antagonists, and tricyclic antidepressants.
  Evidence for the pathway: by similarity
